Pathway figure: Research Progress on Structure and Anti-Gynecological Malignant Tumor of Shikonin
Paper: Research Progress on Structure and Anti-Gynecological Malignant Tumor of Shikonin. Li-Na Ke, et al. Front Chem. 2022;10:935894. PMC9304652, F2
Possible Homo sapiens genes, matched automatically to the figure's text: MTOR, BAX, STAT3

Caption: The signaling pathway of shikonin against gynecological malignant tumor.
